One lipid class (a kind of beta-D-galactosyl-(1->3)-N-acetyl-beta-D-galactosaminyl-(1->4)-[alpha-N-glycoloylneuraminosyl-(2->3)]-beta-D-galactosyl-(1->3)-N-acetyl-beta-D-galactosaminyl-(1->4)-beta-D-galactosyl-(1->4)-beta-D-glucosyl-(11')-ceramide(1-)), from SwissLipids.
SMILES: O[C@H]1[C@H]([C@H](O[C@H]([C@@H]1O)O[C@@H]2[C@H](O[C@@H](OC[C@@H]([C@@H]([C@@H](CCCCCCCCCCCCCC)O)O)NC(=O)*)[C@@H]([C@H]2O)O)CO)CO)O[C@H]3[C@@H]([C@H]([C@@H](O)[C@H](O3)CO)O[C@@H]4O[C@@H]([C@@H]([C@@H]([C@H]4O)O[C@]5(O[C@]([C@@H]([C@H](C5)O)NC(CO)=O)([C@@H]([C@@H](CO)O)O)[H])C([O-])=O)O[C@H]6[C@@H]([C@H]([C@@H](O)[C@H](O6)CO)O[C@H]7[C@@H]([C@@H](O)[C@H]([C@H](O7)CO)O)O)NC(C)=O)CO)NC(C)=O

This is Ganglioside GalGalNAc-GM1b(NeuGc)(t18:0).